Curated chemical-gene interactions, Comparative Toxicogenomics Database
Organism: Rattus norvegicus

Effects on cell and tissue processes:
- [Copper Sulfate affects regulation of metabolic process] which results in increased abundance of the compound, in Feces (PMID 32027963)

Compound: 12-keto-5,8,11,13-eicosatetraenoic acid (MeSH C054994)
